Organism: Burkholderia orbicola (strain MC0-3)

Member: tRNA-cytidine(32) 2-sulfurtransferase, gene ttcA (Bcenmc03_3000), UniProt B1JZU7, EC 2.8.1.-
  cytidine(32) in tRNA + S-sulfanyl-L-cysteinyl-[cysteine desulfurase] + AH2 + ATP => 2-thiocytidine(32) in tRNA + L-cysteinyl-[cysteine desulfurase] + A + AMP + diphosphate + H(+) [RHEA:57048]
  Cofactors: Mg(2+), [4Fe-4S] cluster
  Location: Cytoplasm
  Function: Catalyzes the ATP-dependent 2-thiolation of cytidine in position 32 of tRNA, to form 2-thiocytidine (s(2)C32). The sulfur atoms are provided by the cysteine/cysteine desulfurase (IscS) system.
  Evidence for the pathway: by sequence model

Pathway: tRNA modification in Burkholderia orbicola (strain MC0-3).
